One subsystem of Chang2011_MetabolicNetworkReconstruction_ChlamydomonasReinhardtii (BioModels MODEL1106200000), a genome-scale metabolic model of Chlamydomonas reinhardtii: 11 reactions and 12 genes.

reaction | equation | compartment | EC | gene rule | PMID
S-adenosylmethioninamine:spermidine 3-aminopropyltransferase | 5-Methylthioadenosine + H+ + Spermine ⇌ S-Adenosylmethioninamine + Spermidine | chloroplast | 2.5.1.16, 2.5.1.22 | CRv4_Au5.s6.g12425.t1 | -
spermidine dehydrogenase | H2O + O2 + Spermidine → 1,3-Diaminopropane + 4-Aminobutanal + Hydrogen peroxide | chloroplast | - | CRv4_Au5.s1.g1280.t1 | -
primary-amine oxidase | 1,3-Diaminopropane + H2O + O2 → beta-Aminopropion aldehyde + Hydrogen peroxide + Ammonium | chloroplast | - | CRv4_Au5.s1.g987.t1 | -
3-aminopropanal:NAD+ oxidoreductase | beta-Aminopropion aldehyde + H2O + NAD+ → beta-Alanine + 2 H+ + NADH | chloroplast | - | CRv4_Au5.s12.g3076.t1 | -
beta-Alanine dipeptidase | Anserine + H2O → beta-Alanine + N(pai)-Methyl-L-histidine | cytosol | 3.4.13.20, 3.4.13.5 | CRv4_Au5.s12.g3012.t1 | -
pantoate---beta-alanine ligase | beta-Alanine + ATP + (R)-Pantoate → AMP + 2 H+ + (R)-Pantothenate + Diphosphate | cytosol | 6.3.2.1 | CRv4_Au5.s2.g8605.t2 | -
Histidine dipeptidase | L-Carnosine + H2O → beta-Alanine + L-Histidine | chloroplast | - | CRv4_Au5.s13.g5199.t1 | -
Propanoyl-CoA:(acceptor) 2,3-oxidoreductase | FAD + Propanoyl-CoA ⇌ FADH2 + Propenoyl-CoA | mitochondria | 1.3.8.7 | CRv4_Au5.s11.g2419.t1 or CRv4_Au5.s16.g6569.t1 | -
dihydropyrimidine dehydrogenase (NADP+) | 5,6-dihydrouracil + NADP+ ⇌ H+ + NADPH + Uracil | cytosol | - | CRv4_Au5.s13.g4640.t1 | -
dihydropyrimidinase | 5,6-dihydrouracil + H2O ⇌ N-Carbamoyl-beta-alanine | cytosol | 3.5.2.2 | CRv4_Au5.s2.g8740.t1 | -
beta-ureidopropionase | N-Carbamoyl-beta-alanine + H+ + H2O → beta-Alanine + CO2 + Ammonium | cytosol | 3.5.1.6 | CRv4_Au5.s1.g1425.t1 | -

Subsystem: beta-Alanine metabolism